3,5-dicaffeoylquinic acid
Sus scrofa, Comparative Toxicogenomics Database, MeSH C100434

3,5-dicaffeoylquinic acid results in increased expression of protein:
- IRF3 (PMID 39137830)

Interactions in context:
- 3,5-dicaffeoylquinic acid inhibits the reaction [Mycotoxins results in increased expression of DRP1 mRNA] (PMID 39137830)
- 3,5-dicaffeoylquinic acid inhibits the reaction [Mycotoxins results in increased expression of DRP1 protein] (PMID 39137830)
- 3,5-dicaffeoylquinic acid inhibits the reaction [Mycotoxins results in increased expression of FIS1 mRNA] (PMID 39137830)
- [Mycotoxins co-treated with 3,5-dicaffeoylquinic acid] results in decreased expression of FIS1 protein (PMID 39137830)
- 3,5-dicaffeoylquinic acid inhibits the reaction [Mycotoxins results in decreased expression of GPX4 protein] (PMID 39137830)
- 3,5-dicaffeoylquinic acid inhibits the reaction [Mycotoxins results in increased expression of IL12 mRNA] (PMID 39137830)
- 3,5-dicaffeoylquinic acid inhibits the reaction [Mycotoxins results in increased expression of IL12 protein] (PMID 39137830)
- 3,5-dicaffeoylquinic acid inhibits the reaction [Mycotoxins results in increased expression of IL1B mRNA] (PMID 39137830)
- 3,5-dicaffeoylquinic acid inhibits the reaction [Mycotoxins results in increased expression of IL1B protein] (PMID 39137830)
- 3,5-dicaffeoylquinic acid inhibits the reaction [Mycotoxins results in increased expression of IL6 mRNA] (PMID 39137830)
- 3,5-dicaffeoylquinic acid inhibits the reaction [Mycotoxins results in increased expression of IL6 protein] (PMID 39137830)
- 3,5-dicaffeoylquinic acid inhibits the reaction [Mycotoxins results in decreased expression of IRF3 mRNA] (PMID 39137830)
- 3,5-dicaffeoylquinic acid inhibits the reaction [Mycotoxins results in decreased expression of IRF3 protein] (PMID 39137830)
- 3,5-dicaffeoylquinic acid inhibits the reaction [Mycotoxins results in increased expression of MAVS mRNA] (PMID 39137830)
- 3,5-dicaffeoylquinic acid inhibits the reaction [Mycotoxins results in increased expression of MAVS protein] (PMID 39137830)
- 3,5-dicaffeoylquinic acid inhibits the reaction [Mycotoxins results in decreased expression of MFN1 mRNA] (PMID 39137830)
- 3,5-dicaffeoylquinic acid inhibits the reaction [Mycotoxins results in decreased expression of MFN1 protein] (PMID 39137830)
- 3,5-dicaffeoylquinic acid inhibits the reaction [Mycotoxins results in decreased expression of MFN2 mRNA] (PMID 39137830)
- 3,5-dicaffeoylquinic acid inhibits the reaction [Mycotoxins results in decreased expression of MFN2 protein] (PMID 39137830)
- 3,5-dicaffeoylquinic acid inhibits the reaction [Mycotoxins results in decreased expression of OPA1 mRNA] (PMID 39137830)
- 3,5-dicaffeoylquinic acid inhibits the reaction [Mycotoxins results in decreased expression of OPA1 protein] (PMID 39137830)
- 3,5-dicaffeoylquinic acid inhibits the reaction [Mycotoxins results in increased expression of RELA mRNA] (PMID 39137830)
- 3,5-dicaffeoylquinic acid inhibits the reaction [Mycotoxins results in increased expression of RELA protein] (PMID 39137830)
- 3,5-dicaffeoylquinic acid inhibits the reaction [Mycotoxins results in increased expression of RIG1 mRNA] (PMID 39137830)
- 3,5-dicaffeoylquinic acid inhibits the reaction [Mycotoxins results in increased expression of RIG1 protein] (PMID 39137830)
- 3,5-dicaffeoylquinic acid inhibits the reaction [Mycotoxins results in increased expression of TNF mRNA] (PMID 39137830)
- 3,5-dicaffeoylquinic acid inhibits the reaction [Mycotoxins results in increased expression of TNF protein] (PMID 39137830)

Effects on cell and tissue processes:
- 3,5-dicaffeoylquinic acid results in increased negative regulation of reactive oxygen species biosynthetic process, in Alveolar Epithelial Cells (PMID 39137830)
- 3,5-dicaffeoylquinic acid inhibits the reaction [Mycotoxins results in increased positive regulation of apoptotic process], in Alveolar Epithelial Cells (PMID 39137830)
- 3,5-dicaffeoylquinic acid inhibits the reaction [Mycotoxins results in increased positive regulation of reactive oxygen species biosynthetic process], in Alveolar Epithelial Cells (PMID 39137830)
